Schematic diagram depicting the possible signaling pathway induced by TMT in BV-2 cells
Trimethyltin-Induced Microglial Activation via NADPH Oxidase and MAPKs Pathway in BV-2 Microglial Cells. Da Jung Kim, et al. Mediators Inflamm. 2015;2015:729509. PMC4499416, F9

Schematic diagram depicting the possible signaling pathway induced by TMT in BV-2 cells. TMT-induced intracellular ROS may be dominantly generated via NADPH oxidase in BV-2 cells. ROS are then able to activate MAPKs and NF-κB resulting in enhanced production of NO and TNF-α. In this experiment, p38 and JNK MAPK activations occurred earlier than NF-κB, and pretreatment with SB203580 or SP600125 suppressed TMT-induced NF-κB activation. Although the mechanism of MAPK regulation in NF-κB activation is not entirely clear, MAPKs may target various protein kinases relating to NF-κB activation and/or transactivation at NF-κB transcriptional level.
